D-alanine degradation in Pseudomonas entomophila (strain DSM 28517 / CCUG 61470 / CECT 7985 / L48)

Class: Amino-acid degradation

Sub-pathway: NH(3) and pyruvate from D-alanine
Step 1 of 1: D-amino acid dehydrogenase, gene dadA (PSEEN5416), UniProt Q1I2V6, EC 1.4.99.-
  a D-alpha-amino acid + A + H2O = a 2-oxocarboxylate + AH2 + NH4(+) [RHEA:18125]
  Cofactors: FAD
